L-methionine salvage from L-homocysteine (MetaCyc pathway; reactions matched in BKMS-react)

- betaine-homocysteine S-methyltransferase (EC 2.1.1.5) [Homo sapiens BHMT; Mus musculus Bhmt]: betaine + L-homocysteine = dimethylglycine + L-methionine
   note: natural substrates
   ids: KEGG R02821; MetaCyc 2.1.1.5-RXN; SABIO-RK 2687; BRENDA BR40558
- homocysteine S-methyltransferase (EC 2.1.1.10) [Homo sapiens BHMT2; Mus musculus Bhmt2; Saccharomyces cerevisiae S288C MHT1, SAM4; Escherichia coli K-12 mmuM; Arabidopsis thaliana HMT-1, HMT-2, HMT3; Bacillus subtilis subsp. subtilis str. 168 ybgG, yitJ]; 5-methyltetrahydropteroyltriglutamate-homocysteine S-methyltransferase (EC 2.1.1.14) [Saccharomyces cerevisiae S288C MET6; Escherichia coli K-12 metE; Arabidopsis thaliana MS1, MS2, MS3; Bacillus subtilis subsp. subtilis str. 168 metE]; selenocysteine Se-methyltransferase (EC 2.1.1.280); betaine-homocysteine S-methyltransferase (EC 2.1.1.5) [Homo sapiens BHMT; Mus musculus Bhmt]: S-methyl-L-methionine + L-homocysteine = 2 L-methionine
   note: natural substrates
   ids: MetaCyc MMUM-RXN; SABIO-RK 13306; BRENDA BR40572
- methionine synthase (EC 2.1.1.13) [Homo sapiens MTR; Mus musculus Mtr; Escherichia coli K-12 metH]; 5-methyltetrahydropteroyltriglutamate-homocysteine S-methyltransferase (EC 2.1.1.14) [Saccharomyces cerevisiae S288C MET6; Escherichia coli K-12 metE; Arabidopsis thaliana MS1, MS2, MS3; Bacillus subtilis subsp. subtilis str. 168 metE]: 5-methyltetrahydrofolate + L-homocysteine = tetrahydrofolate + L-methionine
   note: natural substrates
   ids: KEGG R00946; MetaCyc HOMOCYSMETB12-RXN; SABIO-RK 1260; BRENDA BR40552
Gene names in square brackets are Swiss-Prot proteins with that EC number.